General network scheme of the virtual planaria
Design of a flexible component gathering algorithm for converting cell-based models to graph representations for use in evolutionary search. Marianna Budnikova, et al. BMC Bioinformatics. 2014;15:178-178. PMC4083366, F2

General network scheme of the virtual planaria. (a) Depiction of a regulatory model based upon a competitive development pathway initiated by a regeneration signal and repressed by active long-range morphogen gradients. (b) Representation of the principal components of the network as described in the Cellsim architecture. (a) Overview of general network scheme. (b) Regulatory network defined in Cellsim modeling platform.
